Possible Homo sapiens genes, matched automatically to the figure's text: SMAD2, SMAD5, BMPR2, SMAD3, BMP7, SMAD1, SMAD4, BMP6, SMAD7, SMAD9, SMAD6

Caption: We have demonstrated that ActRIIA and BMPRII receptor subunits are both selectively required for BMP7-evoked chemotaxis in monocytic cells. How do the individual receptor subunits contribute to this activity? Do they work together in a common complex? A,B: Our data support a model in which BMP7 engages both ActRIIA and BMPRII subunits either as part of a heteromeric type II receptor pair (A) or as homodimers, possibly forming unique receptor complexes combining pairs of each of the type II receptor subunits (B). The identity of the type I receptors that contribute to this complex is not known, although recent evidence implicates BMPRIB in BMP-dependent axon guidance , . Engagement of ActRIIA and BMPRII subunits by chemotropic BMPs activates a signaling pathway leading to PI3K activity and cytoskeletal reorganization that is independent of Smad4-mediated nuclear signaling. C: In contrast, BMP6 does not stimulate chemotaxis, presumably being unable to recruit or activate the ActRIIA:BMPRII complex necessary for chemotropic signaling. In the same cell, however, BMP7 and BMP6 share the ability to activate Smad-dependent transcriptional pathways, through receptor mechanisms that do not depend selectively on either ActRIIA or BMPRII.
Paper: ActRIIA and BMPRII Type II BMP Receptor Subunits Selectively Required for Smad4-Independent BMP7-Evoked Chemotaxis. Jeanette C. Perron, et al. PLoS One. 2009;4(12):e8198. PMC2788225, F8
Pathway figure: ActRIIA and BMPRII Type II BMP Receptor Subunits Selectively Required for Smad4-Independent BMP7-Evoked Chemotaxis
